Class: transporter

Ligands:
- [3H]2-deoxyglucose (non-selective; human)

Target: Glucose transporter  3
Family: Class I transporters
Genes: human SLC2A3; mouse Slc2a3; rat Slc2a3